(Gal)2 (GalNAc)2 (GlcNAc)1 (LFuc)2
KEGG glycan G05786

## Properties
* Mass: 1244.2
* Composition: (Gal)2 (GalNAc)2 (GlcNAc)1 (LFuc)2

## Cross-references
* CCSD
* GlyTouCan: G41539MU
* JCGGDB: JCGG-STR011922
